MNXR177732: RXN0-6482.c

Reaction: Ribonucleoside-Diphosphates + an uncharged tRNA = a tRNA precursor with a short 3' extension + phosphate
Not balanced or not checked.
Compounds:
- Ribonucleoside-Diphosphates (MNXM735706; seedM:cpd28107), C5H9O10P2*, charge -2, SMILES [*][C@@H]1O[C@H](COP(=O)([O-])OP(=O)([O-])O)[C@@H](O)[C@H]1O
- an uncharged tRNA (MNXM7850; metacycM:tRNAs), C28H34N11O21P3*, charge -3, SMILES [*]OP(=O)([O-])OC[C@H]1O[C@@H](N2C=CC(N)=NC2=O)[C@H](O)[C@@H]1OP(=O)([O-])OC[C@H]1O[C@@H](N2C=CC(N)=NC2=O)[C@H](O)[C@@H]1OP(=O)([O-])OC[C@H]1O[C@@H](N2C=NC3=C(N)N=CN=C32)[C@H](O)[C@@H]1O
- a tRNA precursor with a short 3' extension (MNXM8464; metacycM:CPD0-2353)
- phosphate (MNXM9; chebi:43474), HO4P, charge -2, SMILES [H]OP(=O)([O-])[O-]
EC numbers: 2.7.7.56 (tRNA nucleotidyltransferase)

The same reaction in each source database:
- ModelSEED rxn26405 (RXN0-6482.c): Phosphate + CPD0-2353 = Ribonucleoside-Diphosphates + tRNAs
